Automatic matches of the figure's words to Homo sapiens gene names (unchecked): CYP1A2, TNFSF14, KLK4, WDTC1, MT-CYB, FABP9, ATIC, PFAS

Caption: Model of the metabolic pathways regulated by cyanophage host-like genes in infected cyanobacterial cells. Cyanophage host-like genes are marked in red. Abbreviations: TM, thylakoid membrane; TL, thylakoid lumen; CM, cell membrane; PSI, photosystem I; PSII, photosystem II; PPP, pentose phosphate pathway; CBB, Calvin–Benson–Bassham; HLIP, high light-induced protein; PQ, plastoquinone (oxidized); PQH2, plastoquinone (reduced); PTOX, plastoquinol terminal oxidase; Cyt b6f, cytochrome b6f complex; PCred, plastocyanin (reduced); PCox, plastocyanin (oxidized); FNR, ferredoxin-NADP reductase; Fd, ferredoxin; G-6-P, glucose-6-phosphate; R-5-P, ribose-5-phosphate.
Paper: Metabolic Genes within Cyanophage Genomes: Implications for Diversity and Evolution. E-Bin Gao, et al. Genes (Basel). 2016 Oct;7(10):80. PMC5083919, F1
Pathway figure: Model of the metabolic pathways regulated by cyanophage host-like genes in infected cyanobacterial cells
